MNXR202036: reaction in the MetaNetX namespace

Reaction: hexadecanoate (MNXM108) + 2-(9Z-octadecenoyl)-sn-glycero-3-phospho-(1'-sn-glycerol) (MNXM1369647) + H(+) (MNXM1) = 1-hexadecanoyl-2-(9Z-octadecenoyl)-sn-glycero-3-phospho-(1'-sn-glycerol) (MNXM739918) + H2O (WATER)
Mass and charge balanced.
Compounds:
- hexadecanoate (MNXM108; chebi:7896), C16H31O2, charge -1, SMILES CCCCCCCCCCCCCCCC(=O)[O-]
- 2-(9Z-octadecenoyl)-sn-glycero-3-phospho-(1'-sn-glycerol) (MNXM1369647; chebi:141490), C24H46O9P, charge -1, SMILES CCCCCCCC/C=C\CCCCCCCC(=O)O[C@H](CO)COP(=O)([O-])OC[C@@H](O)CO
- H(+) (MNXM1; mnx:PROTON), H, charge 1, SMILES [H+]
- 1-hexadecanoyl-2-(9Z-octadecenoyl)-sn-glycero-3-phospho-(1'-sn-glycerol) (MNXM739918; chebi:72841), C40H76O10P, charge -1, SMILES CCCCCCCC/C=C\CCCCCCCC(=O)O[C@H](COC(=O)CCCCCCCCCCCCCCC)COP(=O)([O-])OC[C@@H](O)CO
- H2O (WATER; mnx:WATER), H2O, charge 0, SMILES [H]O[H]

The same reaction in each source database:
- Rhea 74103: 1-hexadecanoyl-2-(9Z-octadecenoyl)-sn-glycero-3-phospho-(1'-sn-glycerol) + H2O = 2-(9Z-octadecenoyl)-sn-glycero-3-phospho-(1'-sn-glycerol) + hexadecanoate + H(+)
